Pathway figure: Mitochondrial Dysfunction–ROS Axis Linking Cellular Injury to Heart Failure
Paper: Next-Generation Antioxidants in Cardiovascular Disease: Mechanistic Insights and Emerging Therapeutic Strategies. Desh Deepak Singh, et al. Antioxidants (Basel). 2026 Feb;15(2). PMC12938358, F3

Caption: Mitochondrial Dysfunction–ROS Axis Linking Cellular Injury to Heart Failure. This schematic illustrates the interconnected pathways through which mitochondrial dysfunction contributes to the development and progression of heart failure. Impaired mitochondrial metabolism, including reduced fatty acid oxidation, glycolytic flux, short-chain acyl-CoA availability, and sirtuin-dependent protein deacetylation, leads to decreased ATP synthesis. Defects in the electron transport chain and oxidative phosphorylation promote excessive reactive oxygen species (ROS) generation. Mitochondrial Ca2+ overload, driven by impaired Na+/Ca2+ exchanger activity, further amplifies ROS production and triggers mitochondrial permeability transition pore (mPTP) opening. Elevated ROS levels result in oxidative damage to mitochondrial DNA, lipids, and proteins, as well as activation of inflammatory pathways. Reduced mitophagy, increased NLRP3 inflammasome activation, and enhanced release of mitochondrial damage-associated molecular patterns (DAMPs) exacerbate cellular stress. These maladaptive processes produce an imbalance in mitochondrial fusion–fission dynamics, ultimately leading to cell death. The resulting cardiomyocyte loss and energetic deficits create a vicious cycle that reinforces mitochondrial dysfunction and drives the progression of heart failure
